PDE4D: innate immunity interactions
Curated in InnateDB. Organism: Homo sapiens.

APP interacts with PDE4D (physical association). protein array, PMID 21832049
Phosphorylation of PDE4D by Mapk1 (phosphorylation; PDE4D as enzyme target, Mapk1 as enzyme). protein kinase assay, PMID 10022832